Organism: Mus musculus

Ligands in cell-cell communication lists:
Rac1 (Ras-related C3 botulinum toxin substrate 1): listed by Ding 2016

Receptor: Lats1
Protein name: Serine/threonine-protein kinase LATS1